Possible Homo sapiens genes, matched automatically to the figure's text: TRAF6, CTNNB1, RUNX2

Caption: Mechanism of taurine regulation of bone formationThe image illustrates the interaction of several key pathways in cell signaling and their mechanisms of action in bone metabolism. The left side of the figure illustrates the pathways through which MSCs and hematopoietic stem cells (HSCs) differentiate to become osteoblasts and osteoclasts, respectively. The middle section provides a detailed exposition of the roles of the Wnt signaling pathway and β-catenin in osteoblast differentiation. This includes the activation of ERK1/2 and β-catenin upon binding of the Wnt ligand to the receptor. In turn, this regulates gene transcription. The right side of the figure demonstrates the roles of the RANKL/RANK pathway and NF-κB in osteoblast differentiation. This includes the activation of the NF-κB signaling pathway upon binding of RANKL to RANK, which in turn promotes osteoblast differentiation
Paper: The role of taurine in bone metabolism. Xier Chen, et al. iScience. 2025 Sep 19;28(9). PMC12391252, F1
Pathway figure: Taurine regulation of bone formationThe image illustrates the interaction of several key pathways in cell signaling and their mechanisms of action in bone metabolism
